MNXR163824: reaction in the MetaNetX namespace

Reaction: L-glutamate (MNXM741173) + L-beta-ethynylserine zwitterion (MNXM747774) = L-gamma-glutamyl-(3R)-L-beta-ethynylserine (MNXM747065) + H2O (WATER)
Mass and charge balanced.
Compounds:
- L-glutamate (MNXM741173; chebi:29985), C5H8NO4, charge -1, SMILES [NH3+][C@@H](CCC(=O)[O-])C(=O)[O-]
- L-beta-ethynylserine zwitterion (MNXM747774; chebi:144729), C5H7NO3, charge 0, SMILES C#C[C@@H](O)[C@H]([NH3+])C(=O)[O-]
- L-gamma-glutamyl-(3R)-L-beta-ethynylserine (MNXM747065; chebi:143287), C10H13N2O6, charge -1, SMILES C#C[C@@H](O)[C@H](NC(=O)CC[C@H]([NH3+])C(=O)[O-])C(=O)[O-]
- H2O (WATER; mnx:WATER), H2O, charge 0, SMILES [H]O[H]

The same reaction in each source database:
- KEGG R12412: L-gamma-Glutamyl-(3R)-L-beta-ethynylserine + H2O <=> L-beta-Ethynylserine + L-Glutamate
